Caption: Mechanisms of protective strategies in necrotizing enterocolitis (NEC). (A) The enterocyte is the predominant cell type of the epithelium and significantly contributes to the exaggerated pro-inflammatory response observed in NEC upon activation of toll-like receptor 4 (TLR4) by Gram-negative bacteria lipopolysaccharide (LPS). TLR4-mediated activation of nuclear factor-κB (NF-κB) results in increased expression of pro-inflammatory cytokines, such as IL-1, IL-6, and TNF-α. However, this signaling pathway can be attenuated through various mechanisms. Epidermal growth factor (EGF), which is found in breast milk and amniotic fluid, inhibits this pathway via inhibition of glycogen synthase kinase-3 beta (GSK3β). The human milk oligosaccharide 2′-fucosyllactose (2′FL) also attenuates the TLR4 pro-inflammatory signaling pathway. Finally, intracellular pattern recognition receptor nucleotide-binding oligomerization domain-containing protein 2 upon stimulation by pathogen associated molecular patterns via second mitochondria-derived activator of caspase/direct inhibitor of apoptosis-binding protein with low pI (SMAC-diablo). (B) Endothelial cells have an integral role in the pathogenesis of NEC. Endothelial cells express TLR4, and upon stimulation by LPS following gut barrier dysfunction, decrease the expression of endothelial nitric oxide synthase (eNOS), thereby reducing the formation of nitric oxide (NO), an important vasodilator. This results in intestinal ischemia and subsequent NEC. However, several protective strategies increase the production of NO, including heparin-binding EGF-like growth factor (HB-EGF) and 2′FL by increasing expression of eNOS. Nitrates and nitrites can be found in breast milk and are precursors to NO, thus increasing NO production. Finally, l-arginine is required for NOS-dependent formation of NO. Supplementation with HB-EGF, nitrates, nitrites, and l-arginine are protective in NEC with their ability to improve intestinal blood supply via NO-mediated vasodilation.
Paper: The Role of Mucosal Immunity in the Pathogenesis of Necrotizing Enterocolitis. Zerina Hodzic, et al. Front Pediatr. 2017;5:40. PMC5334327, Figure 2
Pathway figure: Mechanisms of protective strategies in necrotizing enterocolitis (NEC)
